MNXR174392: glucan 1,4-alpha-maltohexaosidase

Reaction: alpha-maltohexaose (MNXM1093344) = H2O (WATER)
Not balanced or not checked.
Compounds:
- alpha-maltohexaose (MNXM1093344; chebi:61953), C36H62O31, charge 0, SMILES OC[C@H]1O[C@H](O[C@H]2[C@H](O)[C@@H](O)[C@@H](O[C@H]3[C@H](O)[C@@H](O)[C@@H](O[C@H]4[C@H](O)[C@@H](O)[C@@H](O[C@H]5[C@H](O)[C@@H](O)[C@@H](O[C@H]6[C@H](O)[C@@H](O)[C@@H](O)O[C@@H]6CO)O[C@@H]5CO)O[C@@H]4CO)O[C@@H]3CO)O[C@@H]2CO)[C@H](O)[C@@H](O)[C@@H]1O
- H2O (WATER; mnx:WATER), H2O, charge 0, SMILES [H]O[H]
EC numbers: 3.2.1.1 (alpha-amylase); 3.2.1.98 (glucan 1,4-alpha-maltohexaosidase)

The same reaction in each source database:
- ModelSEED rxn18011 (glucan 1,4-alpha-maltohexaosidase; 1,4-alpha-D-glucan maltohexaohydrolase; 3.2.1.98-RXN.c; 4-alpha-D-glucan maltohexaohydrolase; exo-maltohexaohydrolase): H2O = Maltohexaose
- ModelSEED rxn26126 (RXN0-5181.p; 1,4-alpha-D-glucan maltohexaohydrolase; 4-alpha-D-glucan maltohexaohydrolase; exo-maltohexaohydrolase; glucan 1,4-alpha-maltohexaosidase): H2O = Maltohexaose
